5-Deoxyleucopelargonidin (cpd15121) in ModelSEED biochemistry

formula C15H14O5, charge 0, mass 274.0; SMILES Oc1ccc([C@H]2Oc3cc(O)ccc3[C@H](O)[C@@H]2O)cc1; InChIKey NTLUSUFJOUMRLA-SOUVJXGZSA-N

KEGG C16415

Consumed in:
- NADP + 5-Deoxyleucopelargonidin <=> NADPH + H+ + Garbanzol (rxn07788, EC 1.1.1.219)
- 5-Deoxyleucopelargonidin => 2 H+ + Garbanzol (rxn07790)